Text mining of the figure suggests these Homo sapiens genes: PC, TLR4, TNF

Caption: Schematic diagram of the proposed signaling pathway for PC-induced lipolysis and apoptosis in adipocytes. Extracellular phosphatidylcholine (PPC) acts as a noncanonical agonist of Toll-like receptor 4 (TLR4) on the adipocyte membrane. Upon activation, TLR4 initiates the downstream inflammatory signaling cascade, leading to the translocation of NF-κB and the subsequent upregulation of TNF-α. This signaling axis ultimately increases both lipolysis and apoptosis in adipocytes
Paper: Extracellular phosphatidylcholine functions as a noncanonical TLR4 activator to drive adipocyte lipolysis and apoptosis. Do Su Lim, et al. Front Pharmacol. 2026 Apr 29;17(NA). PMC13168754, F4
Pathway figure: Proposed signaling pathway for PC-induced lipolysis and apoptosis in adipocytes
